FOXO-mediated transcription of cell cycle genes

Organism: Homo sapiens
Source: Reactome R-HSA-9617828

FOXO transcription factors induce expression of several genes that negatively regulate proliferation of different cell types, such as erythroid progenitors (Bakker et al. 2004, Wang et al. 2015) and neuroepithelial progenitor cells in the telencephalon (Seoane et al. 2004).
Transcription of cyclin-dependent kinase (CDK) inhibitors CDKN1A (p21Cip1) is directly stimulated by FOXO1, FOXO3 and FOXO4 (Seoane et al. 2004, Tinkum et al. 2013). FOXO transcription factors can cooperate with the SMAD2/3:SMAD4 complex to induce CDKN1A transcription in response to TGF-beta signaling (Seoane et al. 2004).
FOXO transcription factors FOXO1, FOXO3 and FOXO4 stimulate transcription of the CDKN1B (p27Kip1) gene, but direct binding of FOXOs to the CDKN1B gene locus has not been demonstrated (Dijkers et al. 2000, Medema et al. 2000, Lees et al. 2008).
FOXO3 and FOXO4, and possibly FOXO1, directly stimulate transcription of the GADD45A gene (Tran et al. 2002, Furukawa Hibi et al. 2002, Hughes et al. 2011, Sengupta et al. 2011, Ju et al. 2014).
Transcription of the retinoblastoma family protein RBL2 (p130), involved in the maintenance of quiescent (G0) state, is directly stimulated by FOXO1, FOXO3 and FOXO4 (Kops et al. 2002, Chen et al. 2006).
Transcription of the anti-proliferative protein CCNG2 is directly stimulated by FOXO1 and FOXO3, and possibly FOXO4 (Martinez Gac et al. 2004, Chen et al. 2006). Transcription of the anti-proliferative protein BTG1 is directly stimulated by FOXO3 (Bakker et al. 2004, Bakker et al. 2007, Wang et al. 2015).
Transcription of CAV1, encoding caveolin-1, involved in negative regulation of growth factor receptor signaling and establishment of quiescent cell phenotype, is directly stimulated by FOXO1 and FOXO3 (van den Heuvel et al. 2005, Roy et al. 2008, Nho et al. 2013, Sisci et al. 2013).
FOXO1 and FOXO3 promote transcription of the KLF4 gene, encoding a transcription factor Krueppel-like factor 4, which inhibits proliferation of mouse B cells (Yusuf et al. 2008).
FOXO1, together with the p-2S-SMAD2/3:SMAD4 complex, stimulates transcription of the MSTN gene, encoding myostatin, a TGF-beta family member that stimulates differentiation of myoblasts (Allen and Unterman 2007).
References, PMID: 23918930, 14966295, 14734530, 23580232, 10783894, 15458387, 11884591, 12048180, 21196578, 24452601, 21159781, 24047697, 18375530, 18444242, 16885393, 15084259, 11094066, 25843800, 18787071, 17353275, 16493026, 11964479

Part of: FOXO-mediated transcription

Steps, following the curated links (steps without a link are placed after those that make their inputs):

1. FOXO1,FOXO3,FOXO4 bind p-2S-SMAD2/3:SMAD4
Equation: FOXO1,FOXO3,FOXO4 + p-2S-SMAD2,3:SMAD4 => FOXO1,FOXO3,FOXO4:p-2S-SMAD2/3:SMAD4
Takes place in: nucleoplasm
In response to TGF-beta signaling, forkhead box transcription factors FOXO1, FOXO3 and FOXO4 bind to phosphorylated SMAD2/3:SMAD4 trimers by direct interaction between FOXO proteins and SMAD3 or SMAD4. FOXO proteins do not interact with all splicing isoforms of SMAD2 (Seoane et al. 2004).
Where:
  FOXO1,FOXO3,FOXO4 = any of FOXO1, FOXO3, FOXO4
  p-2S-SMAD2,3:SMAD4 = any of p-2S-SMAD3:p-2S-SMAD3:SMAD4, p-2S-SMAD2:p-2S-SMAD2:SMAD4, p-2S-SMAD2:p-2S-SMAD3:SMAD4
  p-2S-SMAD3:p-2S-SMAD3:SMAD4 = complex of SMAD4, 2 p-2S-SMAD3
  p-2S-SMAD3: with O-phospho-L-serine at 423, O-phospho-L-serine at 425
  p-2S-SMAD2:p-2S-SMAD2:SMAD4 = complex of SMAD4, 2 p-2S-SMAD2
  p-2S-SMAD2: with O-phospho-L-serine at 465, O-phospho-L-serine at 467
  p-2S-SMAD2:p-2S-SMAD3:SMAD4 = complex of SMAD4, p-2S-SMAD2, p-2S-SMAD3
  FOXO1,FOXO3,FOXO4:p-2S-SMAD2/3:SMAD4 = complex of FOXO1,FOXO3,FOXO4, p-2S-SMAD2,3:SMAD4
References, PMID: 15084259
Follows, from another pathway: The SMAD2/3:SMAD4 complex transfers to the nucleus (in Signaling by NODAL)
Followed by: step 2, step 3

2. FOXO:SMAD complex binds CDKN1A gene promoter
Equation: p21 gene (CDKN1A) + FOXO3,(FOXO1,FOXO4):p-2S-SMAD2/3:SMAD4 => FOXO3,(FOXO1,FOXO4):p-2S-SMAD2/3:SMAD4:CDKN1A gene
Takes place in: nucleoplasm
Inhibited by: FOXG1
The complex of phosphorylated SMAD2/3 and SMAD4, bound to FOXO3, binds to the promoter of the CDKN1A gene. The p-2S-SMAD2/3:SMAD4 complex bound to FOXO1 or FOXO4 can probably also bind to the CDKN1A gene promoter. FOXG1 binding to the FOXO:SMAD complex inhibits FOXO:SMAD-mediated upregulation of CDKN1A transcription. FOXG1 plays an important role in sustained proliferation of telencephalic neuroepithelial progenitor cells (Seoane et al. 2004).
Where:
  FOXO3,(FOXO1,FOXO4):p-2S-SMAD2/3:SMAD4 = complex of p-2S-SMAD2,3:SMAD4, FOXO3,(FOXO1,FOXO4)
  FOXO3,(FOXO1,FOXO4) = any of FOXO3, FOXO1, FOXO4
  FOXO3,(FOXO1,FOXO4):p-2S-SMAD2/3:SMAD4:CDKN1A gene = complex of p21 gene (CDKN1A), FOXO3,(FOXO1,FOXO4):p-2S-SMAD2/3:SMAD4
References, PMID: 15084259
Followed by: step 5

3. FOXG1 binds FOXO:SMAD complexes
Equation: FOXG1 + FOXO3,(FOXO1,FOXO4):p-2S-SMAD2/3:SMAD4 => FOXG1:FOXO3,(FOXO1,FOXO4):p-2S-SMAD2/3:SMAD4
Takes place in: nucleoplasm
FOXG1 can bind to complexes of FOXO transcription factors and activated SMAD2/3:SMAD4 via direct interaction with FOXO3, and probably also FOXO1 or FOXO4 (Seoane et al. 2004).
Where:
  FOXG1:FOXO3,(FOXO1,FOXO4):p-2S-SMAD2/3:SMAD4 = complex of FOXG1, FOXO3,(FOXO1,FOXO4):p-2S-SMAD2/3:SMAD4
References, PMID: 15084259

4. FOXO1,FOXO3,FOXO4 bind CDKN1A gene promoter
Equation: FOXO1,FOXO3,FOXO4 + p21 gene (CDKN1A) => FOXO1,FOXO3,FOXO4:CDKN1A gene
Takes place in: nucleoplasm
FOXO1, FOXO3 and FOXO4 can all bind to forkhead box elements in the promoter region of the CDKN1A gene, encoding CDK inhibitor p21Cip1 (Seoane et al. 2004, Tinkum et al. 2013).
Where:
  FOXO1,FOXO3,FOXO4:CDKN1A gene = complex of FOXO1,FOXO3,FOXO4, p21 gene (CDKN1A)
References, PMID: 23918930, 15084259
Followed by: step 5

5. CDKN1A gene transcription is stimulated by FOXO1,FOXO3,FOXO4
Equation: p21 gene (CDKN1A) [nucleoplasm] => p21 mRNA (CDKN1A) [cytosol]
Positive regulators: FOXO1,FOXO3,FOXO4:CDKN1A gene [nucleoplasm] (active unit: FOXO1,FOXO3,FOXO4) | FOXO3,(FOXO1,FOXO4):p-2S-SMAD2/3:SMAD4:CDKN1A gene [nucleoplasm] (active unit: FOXO3,(FOXO1,FOXO4):p-2S-SMAD2/3:SMAD4)
FOXO1, FOXO3 and FOXO4 stimulate transcription from the CDKN1A gene promoter. In response to TGF-beta signaling, FOXO transcription factors may cooperate with the active SMAD2/3:SMAD4 complexes to upregulate CDKN1A transcription (Seoane et al. 2004). FOXO1-mediated induction of CDKN1A gene transcription is implicated in CDKN1A upregulation in liver cells during fasting (Tinkum et al. 2013). Acetylation of FOXO4 by EP300 (p300) or CREBBP (CBP) in response to oxidative stress does not affect FOXO4-mediated induction of CDKN1A gene transcription (Dansen et al. 2009).
References, PMID: 23918930, 15084259, 19648934
Followed by: step 6

6. PCBP4 binds the CDKN1A mRNA
Equation: PCBP4 + p21 mRNA (CDKN1A) => PCBP4:CDKN1A mRNA
Takes place in: cytosol
PCBP4 binds the 3'-UTR of the CDKN1A (p21) mRNA and reduces its stability (Scoumanne et al. 2011).
Where:
  PCBP4:CDKN1A mRNA = complex of PCBP4, p21 mRNA (CDKN1A)
References, PMID: 20817677
Follows, from another pathway: TP53 stimulates CDKN1A (p21) transcription (in Transcriptional activation of cell cycle inhibitor p21); TP53 stimulates PCBP4 expression (in TP53 Regulates Transcription of Genes Involved in G1 Cell Cycle Arrest)
Followed by: step 7

7. PCBP4 modulates CDKN1A translation
Equation: p21 mRNA (CDKN1A) [cytosol] => CDKN1A [nucleoplasm]
Inhibited by: PCBP4:CDKN1A mRNA [cytosol] (active unit: PCBP4)
PCBP4 binding to the 3'-UTR of the CDKN1A (p21) mRNA reduces half-life of the CDKN1A mRNA and the amount of CDKN1A protein. Upon DNA damage, TP53-mediated induction of CDKN1A is rapid, while the induction of PCBP4 is more gradual. It is hypothesized that, under prolonged stress, PCBP4-mediated down-regulation of CDKN1A may switch from G1 cell cycle arrest to G2 arrest, which may precede apoptosis (Scoumanne et al. 2011).
References, PMID: 20817677
Follows, from another pathway: TP53 stimulates CDKN1A (p21) transcription (in Transcriptional activation of cell cycle inhibitor p21)
Leads on, in another pathway, to: Inactivation of Cyclin E:Cdk2 complexes by p27/p21 (in p53-Dependent G1 DNA Damage Response); Inactivation of Cyclin A:Cdk2 complexes by p27/p21 (in p53-Dependent G1 DNA Damage Response)

8. FOXO3 binds BTG1 gene promoter
Equation: BTG1 gene + FOXO3 => FOXO3:BTG1 gene
Takes place in: nucleoplasm
FOXO3 binds to evolutionarily conserved forkhead box elements in the promoter region of the BTG1 gene, encoding antiproliferative Protein BTG1 (Bakker et al. 2007).
Where:
  FOXO3:BTG1 gene = complex of BTG1 gene, FOXO3
References, PMID: 17353275
Followed by: step 9

9. BTG1 gene expression is stimulated by FOXO3
Equation: BTG1 gene => BTG1
Takes place in: nucleoplasm
Positive regulators: FOXO3:BTG1 gene (active unit: FOXO3)
Transcription of the BTG1 gene, encoding antiproliferative Protein BTG1 is directly stimulated by FOXO3 (Bakker et al. 2004, Bakker et al. 2007, Wang et al. 2015). BTG1 inhibits the outgrowth of erythroid colonies and promotes maturation of mouse (Bakker et al. 2004) and human (Wang et al. 2015) erythroid cells.
References, PMID: 25843800, 14734530, 17353275

10. FOXO1,FOXO3 bind KLF4 gene promoter
Equation: KLF4 gene + FOXO1,FOXO3 => FOXO1,FOXO3:KLF4 gene
Takes place in: nucleoplasm
Based on studies in mice, FOXO1 and FOXO3 bind the KLF4 gene promoter (Yusuf et al. 2008).
Where:
  FOXO1,FOXO3 = any of FOXO1, FOXO3
  FOXO1,FOXO3:KLF4 gene = complex of KLF4 gene, FOXO1,FOXO3
References, PMID: 18375530
Followed by: step 11

11. KLF4 gene expression is stimulated by FOXO1,FOXO3
Equation: KLF4 gene => KLF4
Takes place in: nucleoplasm
Positive regulators: FOXO1,(FOXO3):KLF4 gene (active unit: FOXO1,(FOXO3))
Based on studies in mice, FOXO1 and possibly FOXO3 directly stimulate transcription of the KLF4 gene, encoding a transcription factor Krueppel-like factor 4. KLF4 inhibits proliferation of mouse B cells (Yusuf et al. 2008). KLF4 has been reported to transcriptionally repress FOXO1 gene (Tang et al. 2016). In hypothalamic orexigenic neurons, KLF4 positively regulates expression of AGRP (agouti-related protein), an established FOXO target (Imbernon et al. 2014).
Where:
  FOXO1,(FOXO3):KLF4 gene = complex of KLF4 gene, FOXO1,(FOXO3)
  FOXO1,(FOXO3) = any of FOXO1, FOXO3
References, PMID: 24944903, 18375530, 27835585

12. FOXO3,FOXO4,(FOXO1) bind GADD45A gene promoter
Equation: FOXO3,FOXO4,(FOXO1) + GADD45A gene => FOXO3,FOXO4,(FOXO1):GADD45A gene
Takes place in: nucleoplasm
GADD45A gene is the direct transcriptional target of FOXO transcription factors. Direct binding to the GADD45A gene promoter was demonstrated for FOXO3 (Tran et al. 2002, Furkawa-Hibi et al. 2002) and FOXO4 (Furukawa-Hibi et al. 2002). FOXO1 positively regulates GADD45A gene transcription (Hughes et al. 2011, Sengupta et al. 2011, Ju et al. 2014) and probably can also bind to the GADD45A promoter, but this has not been experimentally demonstrated. FOXO transcription factors may bind to the GADD45A gene promoter cooperatively with the SMAD2/3:SMAD4 complex (Gomis et al. 2006).
Where:
  FOXO3,FOXO4,(FOXO1) = any of FOXO3, FOXO4, FOXO1
  FOXO3,FOXO4,(FOXO1):GADD45A gene = complex of FOXO3,FOXO4,(FOXO1), GADD45A gene
References, PMID: 24452601, 21159781, 16908841, 11964479, 12048180, 21196578
Followed by: step 13

13. GADD45A gene expression is stimulated by FOXO3,FOXO4,(FOXO1)
Equation: GADD45A gene => GADD45A
Takes place in: nucleoplasm
Positive regulators: FOXO3,FOXO4,(FOXO1):GADD45A gene (active unit: FOXO3,FOXO4,(FOXO1))
GADD45A gene transcription is stimulated by FOXO1, FOXO3 and FOXO4 (Tran et al. 2002, Furukawa-Hibi et al. 2002, Hughes et al. 2011, Sengupta et al. 2011, Ju et al. 2014). Direct transcriptional regulation was demonstrated for FOXO3 (Tran et al. 2002, Furukawa-Hibi et al. 2002) and FOXO4 (Furukawa-Hibi et al. 2002). Acetylation of FOXO4 by EP300 (p300) or CREBBP (CBP) in response to oxidative stress interferes with FOXO4-mediated induction of GADD45A gene transcription (Dansen et al. 2009). Under oxidative stress, deacetylation of FOXO3 by SIRT1 deacetylase promotes FOXO3-mediated induction of GADD45A gene transcription (Brunet et al. 2004).
References, PMID: 14976264, 19648934

14. FOXO1,FOXO3 binds CAV1 gene promoter
Equation: CAV1 gene + FOXO1,FOXO3 => FOXO1,FOXO3:CAV1 gene
Takes place in: nucleoplasm
FOXO3 binds the promoter of the CAV1 gene, encoding Caveolin-1 (van den Heuvel et al. 2005, Nho et al. 2013, Sisci et al. 2013). FOXO1 also binds the CAV1 gene promoter (Roy et al. 2008).
Where:
  FOXO1,FOXO3:CAV1 gene = complex of CAV1 gene, FOXO1,FOXO3
References, PMID: 24047697, 18444242, 23580232, 15458387
Followed by: step 15

15. CAV1 gene expression is stimulated by FOXO1,FOXO3
Equation: CAV1 gene [nucleoplasm] => CAV1 [plasma membrane]
Positive regulators: FOXO1,FOXO3:CAV1 gene [nucleoplasm] (active unit: FOXO1,FOXO3)
Transcription of the CAV1 gene, encoding caveolin-1, is directly stimulated by FOXO3. Caveolin-1 is the main constituent of plasma membrane caveolae, involved in negative regulation of growth factor receptor signaling, which may contribute to the establishment of a senescent or quiescent cell phenotype. CAV1 expression decreases in the S phase, but FOXO-mediated regulation of CAV1 expression is cell cycle independent (van den Heuvel et al. 2005, Nho et al. 2013, Sisci et al. 2013). Transcription of the CAV1 gene is also directly stimulated by FOXO1 (Roy et al. 2008).
References, PMID: 24047697, 18444242, 23580232, 15458387

16. FOXO1,FOXO3,FOXO4 binds RBL2 gene
Equation: RBL2 gene + FOXO1,FOXO3,FOXO4 => FOXO1,FOXO3,FOXO4:RBL2 gene
Takes place in: nucleoplasm
FOXO family transcription factors, FOXO1, FOXO3 and FOXO4, bind FOXO elements in the first intron and/or the promoter region of the RBL2 (p130) gene. Direct binding was demonstrated between human FOXO4 and human p130 gene locus (Kops et al. 2002) and human FOXO1 and FOXO3 and mouse p130 gene locus (Chen et al. 2006).
Where:
  FOXO1,FOXO3,FOXO4:RBL2 gene = complex of RBL2 gene, FOXO1,FOXO3,FOXO4
References, PMID: 16493026, 11884591
Followed by: step 17

17. RBL2 gene expression is stimulated by FOXO1,FOXO3,FOXO4
Equation: RBL2 gene => RBL2
Takes place in: nucleoplasm
Positive regulators: FOXO1,FOXO3,FOXO4:RBL2 gene (active unit: FOXO1,FOXO3,FOXO4)
Transcription of the RBL2 gene is directly stimulated by FOXO family transcription factors FOXO1, FOXO3 and FOXO4 (Kops et al. 2002, Chen et al. 2006). Direct transcriptional stimulation by human FOXO4 was demonstrated for human RBL2 gene (Kops et al. 2002), and by human FOXO1 and FOXO3 for mouse Rbl2 gene (Chen et al. 2006). The retinoblastoma family member RBL2 is needed for the establishment and maintenance of quiescent, G0, state.
References, PMID: 16493026, 11884591

18. FOXO1,FOXO3,(FOXO4) binds CCNG2 gene promoter
Equation: CCNG2 gene + FOXO1,FOXO3,(FOXO4) => FOXO1,FOXO3,(FOXO4):CCNG2 gene
Takes place in: nucleoplasm
Forkhead box family transcription factors, FOXO1, FOXO3, and probably FOXO4, bind forkhead box elements in the promoter region of the CCNG2 gene, encoding Cyclin-G2 (Martinez-Gac et al. 2004, Chen et al. 2006).
Where:
  FOXO1,FOXO3,(FOXO4) = any of FOXO1, FOXO3, FOXO4
  FOXO1,FOXO3,(FOXO4):CCNG2 gene = complex of CCNG2 gene, FOXO1,FOXO3,(FOXO4)
References, PMID: 14966295, 16493026
Followed by: step 19

19. CCNG2 gene expression is stimulated by FOXO1,FOXO3,(FOXO4)
Equation: CCNG2 gene [nucleoplasm] => CCNG2 [cytosol]
Positive regulators: FOXO1,FOXO3,(FOXO4):CCNG2 gene [nucleoplasm] (active unit: FOXO1,FOXO3,(FOXO4))
FOXO1, FOXO3 and probably FOXO4 directly stimulate transcription of the CCNG2 gene, encoding a cell cycle inhibitor Cyclin-G2 (Martinez-Gac et al. 2004, Chen et al. 2006). FOXO4 stimulates CCNG2 transcription, but direct binding of FOXO4 to the CCNG2 gene promoter has not been demonstrated (Martinez-Gac et al. 2004).

20. FOXO1 and p-2S-SMAD2/3:SMAD4 bind MSTN gene promoter
Equation: MSTN gene + p-2S-SMAD2,3:SMAD4 + FOXO1 => FOXO1:p-2S-SMAD2/3:SMAD4:MSTN gene
Takes place in: nucleoplasm
Based on studies in mice, FOXO1 and the p-2S-SMAD2/3:SMAD4 complex bind the promoter of the MSTN gene, encoding myostatin (Allen and Unterman 2007). FOXO3 and glucocorticoid receptor (NR3C1, also known as GR) were reported to bind MSTN promoter in porcine cells (Jia et al. 2016).
Where:
  FOXO1:p-2S-SMAD2/3:SMAD4:MSTN gene = complex of MSTN gene, p-2S-SMAD2,3:SMAD4, FOXO1
References, PMID: 16885393, 26066356

21. MSTN gene expression is stimulated by FOXO1 and p-2S-SMAD2/3:SMAD4
Equation: MSTN gene [nucleoplasm] => Myostatin [extracellular region]
Positive regulators: FOXO1:p-2S-SMAD2/3:SMAD4:MSTN gene [nucleoplasm] (active unit: FOXO1, p-2S-SMAD2,3:SMAD4)
Based on studies in mice, FOXO1 and the p-2S-SMAD2/3:SMAD4 complex directly stimulate transcription of the MSTN gene, encoding myostatin. Myostatin is a TGF-beta family member that restricts muscle growth by stimulating differentiation of myoblasts (Allen and Unterman 2007).
Where:
  Myostatin = complex of 2 MSTN
References, PMID: 16885393

22. CDKN1B gene expression is stimulated by FOXO1,FOXO3,FOXO4
Equation: CDKN1B gene [nucleoplasm] => CDKN1B [cytosol]
Positive regulators: FOXO1,FOXO3,FOXO4 [nucleoplasm]
Promoter of the CDKN1B gene, encoding CDK inhibitor p27Kip1, contains forkhead box elements that are required for induction of CDKN1B gene transcription by FOXO transcription factors FOXO1, FOXO3 (Dijkers et al. 2000, Lees et al. 2008) and FOXO4 (Medema et al. 2000). Direct binding of FOXO transcription factors to the CDKN1B gene promoter has not been demonstrated. Acetylation of FOXO4 by EP300 (p300) or CREBBP (CBP) in response to oxidative stress interferes with FOXO4-mediated induction of CDKN1B gene transcription (Dansen et al. 2009).
References, PMID: 11094066, 18787071, 19648934, 10783894

Participating genes (17): BTG1, CAV1, CCNG2, CDKN1A, CDKN1B, FOXG1, FOXO1, FOXO3, FOXO4, GADD45A, KLF4, MSTN, PCBP4, RBL2, SMAD2, SMAD3, SMAD4